Type: protein
Organism: Homo sapiens

Curated causal relations that act on it:
- ARHGAP8 (Rho GTPase-activating protein 8) up-regulates the activity of [this protein] by binding.
  Evidence (PMID 28092672): Furthermore, we identify that BPGAP1 (a BCH domain-containing, Cdc42GAP-like Rho GTPase-activating protein) promotes MEK partner 1 (MP1)-induced ERK activation on late endosome through scaffolding MP1/MEK1 complex. This regulatory function requires phosphorylation of BPGAP1 by JNK at its C terminal tail (Ser424) to unlock its autoinhibitory conformation.

Regulated entity: LAMTOR3
Identifier: Q9UHA4
Protein name: Ragulator complex protein LAMTOR3